A drug

Properties:
  Formula: C18H30O2
  Exact mass: 278.2246
  Mol weight: 278.43

Efficacy:
  Analgesic, Anti-inflammatory

The drug described above: Gamolenic acid (INN)
KEGG drug D07213

Classification:
  Anatomical Therapeutic Chemical (ATC) classification > D DERMATOLOGICALS > D11 OTHER DERMATOLOGICAL PREPARATIONS > D11A OTHER DERMATOLOGICAL PREPARATIONS > D11AX Other dermatologicals > D11AX02 Gamolenic acid

Comment:
  Same as: C06426
  ATC code: D11AX02

Cross-references:
  CAS: 506-26-3
  PubChem: 51091551
  ChEBI: 28661
  LigandBox: D07213
  NIKKAJI: J12.229G
